Organism: Homo sapiens
Source: PhosphoSitePlus regulatory sites

Modified sites with a known effect (1):
- T152 phosphorylation: AARARLLtEIHGGAG | domain UQ_con | function: protein stabilization; molecular association, regulation | process: DNA repair, induced | protein binding: Ku80 (induced); Ku70 (induced) | PMID 27593939

Protein: UBE2S (ubiquitin conjugating enzyme E2 S)
Protein type: EC 6.3.2.19; Ligase; UBIQUITIN LIGASE; Ubiquitin conjugating system; Ubiquitin ligase
UniProt: Q16763
